Drug: Suvecaltamide hydrocloride (USAN)
KEGG drug D12062

[Properties]
- Formula: C20H23F3N2O2. HCl
- Exact mass: 416.1478
- Mol weight: 416.86

[Efficacy]
- Tremor treatment, Calcium channel blocker

[Targets]
- CACNA1-T

[Pathways of the targets]
- MAPK signaling pathway (hsa04010)
- Calcium signaling pathway (hsa04020)

[Classification]
- Target-based classification of drugs > Ion channels > Voltage-gated ion channels > Calcium channels > CACNA1-T

[Comment]
- Treatment of essential tremor
- Chemical structure group: DG03155

[Cross-references]
- CAS: 2249709-38-2
- PubChem: 497620475
